González-Domenech2012_MetabolicNetwork_iCG238 (BioModels MODEL1110130000): Fructose and Mannose Metabolism
Organism: Blattabacterium cuenoti
2 reactions and 2 genes.

reaction | equation | compartment | EC | gene rule | PMID
ketohexokinase | D-Fructose_C6H12O6 + ATP_C10H12N5O13P3 → D-Fructose 1-phosphate_C6H11O9P + ADP_C10H12N5O10P2 + H+_H | cytosol | 2.7.1.3 | BLBBGE_008 | -
triokinase | ATP_C10H12N5O13P3 + D-Glyceraldehyde_C3H6O3 → ADP_C10H12N5O10P2 + Glyceraldehyde 3-phosphate_C3H5O6P + H+_H | cytosol | 2.7.1.28 | BLBBGE_459 | -